# References for The Chalcoen Bond Donor Trimer (CBDT) Family (TC 1.D.215)

Lee, L.M., M. Tsemperouli, A.I. Poblador-Bahamonde, S. Benz, N. Sakai, K. Sugihara, and S. Matile. (2019). Anion Transport with Pnictogen Bonds in Direct Comparison with Chalcogen and Halogen Bonds. J. Am. Chem. Soc. 141: 810-814.